Text mining of the figure suggests these Homo sapiens genes: IGFBP1, LNX2, IGSF5, JAM3, PARD3, AMOT, BCL2, S100A2, SRPK3, KRT1, QSOX1, CEP152, UBC, CEP55, STAT3, BTN3A2, PLAG1, ANP32E, MYCBP, FOXA3, SPAG5, HSF1, STAG3, SPDYA, CPB2, PLG, HABP2, SERPINF2, MMP10, LAMA3, F12, BMP2, NPB, JAG1, NPBWR1, RIMS2, NPBWR2, HPN, CD44, AIP, CLCN1, CPT1B, PGR, NR4A3

Caption: Pathway analysis of METH-regulated genes in METH-pretreated rats. METH caused changes in the expression of genes that participate (A) in cell cycle and drug metabolism and (B) in reproductive system development and function.
Paper: Genome-wide profiling identifies a subset of methamphetamine (METH)-induced genes associated with METH-induced increased H4K5Ac binding in the rat striatum. Jean Lud Cadet, et al. BMC Genomics. 2013;14:545-545. PMC3751638, Figure 3
Pathway figure: METH-regulated genes in METH-pretreated rats
